ILF2: innate immunity interactions
Curated in InnateDB. Organism: Homo sapiens.

- BMI1 interacts with ILF2 (physical association). coimmunoprecipitation, epithelial cell, prostate gland, PMID 24457600; affinity chromatography technology, PMID 24457600
- CSF2 interacts with ILF2 (physical association; CSF2 rna). affinity chromatography technology, epithelial cell, cervical cancer cell line, PMID 12565831
- Complex of 18 interactors (physical association). pull down, epithelial cell, embryonic kidney cell line, PMID 21827211
- Complex of 7 interactors (physical association). confocal microscopy, epithelial cell, carcinoma cell line, PMID 24120475; coimmunoprecipitation, epithelial cell, carcinoma cell, PMID 24120475
- EED interacts with ILF2 (physical association). anti bait coimmunoprecipitation, epithelial cell, prostate gland, PMID 24457600; affinity chromatography technology, PMID 24457600
- EZH2 interacts with ILF2 (physical association). anti bait coimmunoprecipitation, epithelial cell, prostate gland, PMID 24457600; affinity chromatography technology, PMID 24457600
- IL13 interacts with ILF2 (physical association; IL13 dna). affinity chromatography technology, T cell, T-lymphocyte cell line, PMID 20051514; chromatin immunoprecipitation assay, T cell, T-lymphocyte cell line, PMID 20051514
- ILF3 interacts with ILF2 (physical association). coimmunoprecipitation, T cell, T-lymphocyte cell line, PMID 17389650; affinity chromatography technology, PMID 17389650; affinity chromatography technology, PMID 11739746; affinity chromatography technology, PMID 21969602
- SUZ12 interacts with ILF2 (physical association). anti bait coimmunoprecipitation, epithelial cell, prostate gland, PMID 24457600; affinity chromatography technology, PMID 24457600
- TNFRSF10B interacts with ILF2 (physical association). coimmunoprecipitation, pancreatic ductal cell, pancreatic adenocarcinoma cell line, PMID 24120475
- XRCC5 interacts with ILF2 (physical association). coimmunoprecipitation, T cell, T-lymphocyte cell line, PMID 17389650; affinity chromatography technology, PMID 17389650
- XRCC6 interacts with ILF2 (physical association). coimmunoprecipitation, T cell, T-lymphocyte cell line, PMID 17389650; affinity chromatography technology, PMID 17389650
- YWHAE interacts with ILF2 (physical association). anti tag coimmunoprecipitation, epithelial cell, embryonic kidney cell line, PMID 20462248; affinity chromatography technology, PMID 20462248